Possible Homo sapiens genes, matched automatically to the figure's text: RASGRP2, PLCG2, RASGRP3, PLCE1, PRKCB, PLCG1, PRKCA, RASGRP1, RASGRP4, PRKCG

Caption: Mixed and gene only representations of the original KEGG pathway. (A). The mixed, genes and compound, representation of the hsa04014 pathway generated by graphite using the mixed command. (B). Pathway hsa04014s immediate neighborhood centered on compound C00165 (DAG). Type “AND” interactions are not individualized to emphasize what is originally given by the KGML files. Gene symbols within the type “AND” interactions are notated with parenthesis. (C). The mixed genes and compound representation of the hsa04014 pathway parsed by KNeXT using the parse-mixed command. (D). graphite’s gene only network representation of the hsa04014 pathway. Erroneous or otherwise misleading edges are marked in red dashes, and furthermore, edges which have no scientific evidence are marked in red dotted lines. (E). Pathway hsa04014 from KEGG represented in gene only form. Type “AND” interactions are not individualized to emphasize the original KGML file format. (F). The parsed hsa04014 pathway generated by KNeXT using the parse-genes command. In both cases, KNeXT illustrates higher accuracy when recapitulating the two distal neighborhoods
Paper: KNeXT: a NetworkX-based topologically relevant KEGG parser. Everest Uriel Castaneda, et al. Front Genet. 2024;15(NA). PMC10896898, F4
Pathway figure: Mixed and gene only representations of the original KEGG pathway
